bromobenzene,NADPH:oxygen oxidoreductase (RH-hydroxylating or -epoxidizing)
KEGG reaction R07068

Equation:
Bromobenzene + NADPH + Oxygen + H+ <=> Bromobenzene-2,3-oxide + NADP+ + H2O

Compounds:
H2O (C00001, H2O)
NADPH (C00005, C21H30N7O17P3)
NADP+ (C00006, C21H29N7O17P3)
Oxygen (C00007, O2)
H+ (C00080, H)
Bromobenzene (C11036, C6H5Br)
Bromobenzene-2,3-oxide (C14840, C6H5BrO)

Substrate-product pairs:
NADPH / NADP+ (RC00001)
Bromobenzene / Bromobenzene-2,3-oxide (RC01739)

Pathways:
Metabolism of xenobiotics by cytochrome P450 (map00980)

Enzymes:
(EC 1.14.14.-)

Orthologs:
cytochrome P450 family 2 subfamily E1 (CYP2E1, K07415): human CYP2E1

Comment:
CYP2B1/2, CYP2E1
